# Glutarimide
KEGG compound C07275
Also called: Piperidine-2,6-dione; 2,6-Diketopiperidine

## Properties
  Formula: C5H7NO2
  Exact mass: 113.0477
  Mol weight: 113.11

## Cross-references
  CAS: 1121-89-7
  PubChem: 9484
  PDB-CCD: 9UZ[PDBj]
  NIKKAJI: J137.949F
